Survival in Hostile Conditions: Pupylation and the Proteasome in Actinobacterial Stress Response Pathways
Survival in Hostile Conditions: Pupylation and the Proteasome in Actinobacterial Stress Response Pathways. Tatjana von Rosen, et al. Front Mol Biosci. 2021;8:685757. PMC8223512, F3

The pupylation locus in involved in the mycobacterial DNA damage response. The mycobacterial DNA damage response is mediated by two pathways, the SOS response mediated by repressor LexA and the response mediated by activator PafBC. The canonical SOS response pathway is illustrated on the right (LexA/RecA-dependent pathway). Upon DNA damage RecA forms filaments on ssDNA, which stimulates auto-cleavage of the repressor LexA. LexA dissociates from the SOS box which in turn, upregulates transcription of DNA damage response genes such as recA. The left side shows the PafBC-dependent DNA damage response pathway. Upon binding of a response-producing ligand (hypothesized to be a nucleic acid) PafBC is activated and binds to the RecA-NDp promoter, activating the transcription of many genes involved in DNA repair and oxidative stress response. Upon return to normal conditions, RecA along with several other PafBC regulon members (EgtD, TopoN, IscS, RuvA, etc.) are pupylated and removed by the Pup-proteasome system to recover fully from DNA damage. Interestingly, some genes such as recA, uvrA, and uvrC are regulated by the PafBC regulon as well as the SOS regulon.
